Organism: Deinococcus deserti (strain DSM 17065 / CIP 109153 / LMG 22923 / VCD115)

Sub-pathway: riboflavin from 2-hydroxy-3-oxobutyl phosphate and 5-amino-6-(D-ribitylamino)uracil
Step 1 of 2: 6,7-dimethyl-8-ribityllumazine synthase, gene ribH (Deide_02240), UniProt C1CYL1, EC 2.5.1.78
  (2S)-2-hydroxy-3-oxobutyl phosphate + 5-amino-6-(D-ribitylamino)uracil = 6,7-dimethyl-8-(1-D-ribityl)lumazine + phosphate + 2 H2O + H(+) [RHEA:26152]
  Function: Catalyzes the formation of 6,7-dimethyl-8-ribityllumazine by condensation of 5-amino-6-(D-ribitylamino)uracil with 3,4-dihydroxy-2-butanone 4-phosphate. This is the penultimate step in the biosynthesis of riboflavin.
  Evidence for the pathway: by sequence model

Pathway: riboflavin biosynthesis (cofactor biosynthesis) in Deinococcus deserti (strain DSM 17065 / CIP 109153 / LMG 22923 / VCD115).
